# Rs1 homooctamer

Organism: Homo sapiens
Source: CORUM
Cell line: HEK-293 cells
Purification: molecular sieving
Reference: PMID 15644328

Subunits (1):
- RS1 (retinoschisin 1): Retinoschisin; 8 copies

Functions: cell adhesion; visual perception; retina layer formation; maintenance of membrane potential in photoreceptor cell by rhodopsin mediated signaling
